MNXR176097: RXN-11570.c

Reaction: H(+) + sulfate + Keratan-sulfate-NAcGlc = Keratan-sulfate-NAcGlcN6S + H2O
Mass and charge balanced.
Compounds:
- H(+) (MNXM1; mnx:PROTON), H, charge 1, SMILES [H+]
- sulfate (MNXM58; chebi:16189), O4S, charge -2, SMILES O=S(=O)([O-])[O-]
- Keratan-sulfate-NAcGlc (MNXM740922; seedM:cpd27336), C8H13NO6*2, charge 0, SMILES [*]O[C@H]1O[C@H](CO)[C@@H](O[*])[C@H](O)[C@H]1NC(C)=O
- Keratan-sulfate-NAcGlcN6S (MNXM727177; seedM:cpd27337), C8H12NO9S*2, charge -1, SMILES [*]O[C@H]1O[C@H](COS(=O)(=O)[O-])[C@@H](O[*])[C@H](O)[C@H]1NC(C)=O
- H2O (WATER; mnx:WATER), H2O, charge 0, SMILES [H]O[H]
EC numbers: 3.1.6.14 (N-acetylglucosamine-6-sulfatase)

The same reaction in each source database:
- ModelSEED rxn21959 (RXN-11570.c): H2O + Keratan-sulfate-NAcGlcN6S = Sulfate + H+ + Keratan-sulfate-NAcGlc
